A compound

[Properties]
- Formula: C14H16N2O2
- Exact mass: 244.1212
- Mol weight: 244.29

This compound is 3,3'-Dimethoxybenzidine.
KEGG compound C19231
Also called: ortho-Dianisidine

[Cross-references]
- CAS: 119-90-4
- PubChem: 124489903
- PDB-CCD: DDJ[PDBj]
